D-Galactosyl-1,4-N-acetyl-beta-D-glucosaminyl-1,3-beta-D-galactosyl- 1,4-beta-D-glucosylceramide (cpd02994) in ModelSEED biochemistry

formula C45H79N2O23R, charge 0, mass 1032.0; SMILES *C(=O)N[C@@H](CO[C@@H]1O[C@H](CO)[C@@H](O[C@@H]2O[C@H](CO)[C@H](O)[C@H](O[C@@H]3O[C@H](CO)[C@@H](O[C@@H]4O[C@H](CO)[C@H](O)[C@H](O)[C@H]4O)[C@H](O)[C@H]3NC(C)=O)[C@H]2O)[C@H](O)[C@H]1O)[C@H](O)/C=C/CCCCCCCCCCCCC

Synonyms: D-Galactosyl-1,4-N-acetyl-beta-D-glucosaminyl-1,3-beta-D-galactosyl-1,4-beta-D-glucosylceramide; Neolactotetraosylceramides; a beta-D-Gal-(1->4)-beta-D-GlcNAc-(1->3)-beta-D-Gal-(1->4)-beta-D-Glc-(1<->1)-ceramide; a beta-D-galactosyl-(1,4)-N-acetyl-beta-D-glucosaminyl-(1-3)-beta-D-galactosyl-1,4-beta-D-glucosyl-(1<->1)-ceramide; a beta-D-galactosyl-(1->4)-N-acetyl-beta-D-glucosaminyl-(1->3)-beta-D-galactosyl-(1->4)-beta-D-glucosyl-(1<->1)-ceramide; a beta-D-galactosyl-1,4-N-acetyl-beta-D-glucosaminyl-1,3-beta-D- galactosyl-1,4-beta-D-glucosylceramide; a beta-D-galactosyl-1,4-N-acetyl-beta-D-glucosaminyl-1,3-beta-D-galactosyl-1,4-beta-D-glucosyl-(1<->1)-ceramide; a lacto-N-neotetraosylceramide

KEGG C04922; MetaCyc Neolactotetraosylceramides

Formed in:
- UDP-galactose + Ceramidetrihexoside <=> UDP + H+ + D-Galactosyl-1,4-N-acetyl-beta-D-glucosaminyl-1,3-beta-D-galactosyl- 1,4-beta-D-glucosylceramide (rxn39956)
- Ceramidetrihexoside + UDP-D-galactopyranose <=> UDP + H+ + D-Galactosyl-1,4-N-acetyl-beta-D-glucosaminyl-1,3-beta-D-galactosyl- 1,4-beta-D-glucosylceramide (rxn41015, EC 2.4.1.275)
Consumed in:
- UDP-N-acetylglucosamine + D-Galactosyl-1,4-N-acetyl-beta-D-glucosaminyl-1,3-beta-D-galactosyl- 1,4-beta-D-glucosylceramide <=> UDP + H+ + N-Acetyl-D-glucosaminyl-1,6-beta-D-galactosyl-1,4-N-acetyl-beta-D- glucosaminyl-1,3-beta-D-galactosyl-1,4-beta-D-glucosylceramide (rxn03179, EC 2.4.1.163, 2.4.1.164)
- CMP-N-acetylneuraminate + D-Galactosyl-1,4-N-acetyl-beta-D-glucosaminyl-1,3-beta-D-galactosyl- 1,4-beta-D-glucosylceramide <=> CMP + H+ + Neu5Ac-alpha2->3Gal-beta1->4GlcNAc-beta1->3Gal-beta1->4Glc-beta1- >1'Cer (rxn03180, EC 2.4.99.10)
- UDP-N-acetylglucosamine + D-Galactosyl-1,4-N-acetyl-beta-D-glucosaminyl-1,3-beta-D-galactosyl- 1,4-beta-D-glucosylceramide <=> UDP + H+ + N-Acetyl-D-glucosaminyl-1,3-beta-D-galactosyl-1,4-N-acetyl-beta-D- glucosaminyl-1,3-beta-D-galactosyl-1,4-beta-D-glucosylceramide (rxn03183, EC 2.4.1.149, 2.4.1.163)
- CMP-N-acetylneuraminate + D-Galactosyl-1,4-N-acetyl-beta-D-glucosaminyl-1,3-beta-D-galactosyl- 1,4-beta-D-glucosylceramide <=> CMP + H+ + ACETYLNEURAMINYL-23-BETA-D-GALACTOSYL-ET (rxn37931, EC 2.4.99.10)
- UDP-N-acetylglucosamine + D-Galactosyl-1,4-N-acetyl-beta-D-glucosaminyl-1,3-beta-D-galactosyl- 1,4-beta-D-glucosylceramide <=> UDP + H+ + N-ACETYL-D-GLUCOSAMINYL-13-BETA-D-GALAC (rxn42272, EC 2.4.1.149)
- CMP-N-acetylneuraminate + D-Galactosyl-1,4-N-acetyl-beta-D-glucosaminyl-1,3-beta-D-galactosyl- 1,4-beta-D-glucosylceramide <=> CMP + H+ + Ganglioside-6-LM1 (rxn44253)